E2F6: innate immunity interactions
Curated in InnateDB. Organism: Homo sapiens.

- E2F6 physically interacts with EPC1 (physical interaction). coimmunoprecipitation, fibroblast, lung fibroblast cell line, PMID 15536069
- E2F6 physically interacts with EZH2 (physical interaction). coimmunoprecipitation, fibroblast, lung, PMID 15536069
- E2F6 physically interacts with Epc1 (physical interaction). two hybrid, PMID 15536069; anti tag coimmunoprecipitation, epithelial cell, osteosarcoma cell line, PMID 15536069; pull down, PMID 15536069
- E2F6 physically interacts with SIN3B (physical interaction). coimmunoprecipitation, embryonic kidney cell line, PMID 15536069